Pathway: S-adenosyl-L-methionine biosynthesis
Organism: Streptomyces griseus subsp. griseus (strain JCM 4626 / CBS 651.72 / NBRC 13350 / KCC S-0626 / ISP 5235)

Class: Amino-acid biosynthesis

Sub-pathway: S-adenosyl-L-methionine from L-methionine
Step 1 of 1: S-adenosylmethionine synthase, gene metK (SGR_6058), UniProt B1W470, EC 2.5.1.6
  L-methionine + ATP + H2O = S-adenosyl-L-methionine + phosphate + diphosphate [RHEA:21080]
  Cofactors: Mg(2+), K(+)
  Location: Cytoplasm
  Evidence for the pathway: by sequence model
